Members of one enzyme class:

- Forming carbon-oxygen bonds
- Forming carbon-sulfur bonds
- Forming carbon-nitrogen bonds
- Forming carbon-carbon bonds
- Forming phosphoric ester bonds
- Forming nitrogen-metal bonds
- Forming nitrogen-nitrogen bonds

These make up enzyme class EC 6.-.-.-: Ligases.
